ETFB: innate immunity interactions
Curated in InnateDB. Organism: Homo sapiens.

- ADRB2 physically associates with ETFB (physical association). coimmunoprecipitation, epithelial cell, embryonic kidney cell line, PMID 23798571